diphthine methyl ester-[translation elongation factor 2] (cpd41833) in ModelSEED biochemistry

Formed in:
- 4 S-Adenosyl-L-methionine + 2-[(3S)-amino-3-carboxypropyl]-L-histidyl-[translation elongation factor 2] <=> 4 S-Adenosyl-homocysteine + 3 H+ + diphthine methyl ester-[translation elongation factor 2] (rxn51579)
Consumed in:
- H2O + diphthine methyl ester-[translation elongation factor 2] <=> H+ + Methanol + diphthine-[translation elongation factor 2] (rxn51580)